Pyruvate dysmetabolism in cancer
Regulation of pyruvate metabolism and human disease. Lawrence R. Gray, et al. Cell Mol Life Sci. 2014;71(14):2577-2604. PMC4059968, Fig. 3

Pyruvate dysmetabolism in cancer. Pyruvate metabolism and carbon flux is altered in many cancer cells. Arrows show the relative carbon flux through different metabolic pathways in cancer (gray portion of the large arrows) and in normal cells (black portion of the large arrows). Generally, cancer cells upregulate glycolysis and the pentose phosphate pathway and downregulate the citric acid cycle and oxidative phosphorylation. Modulators of cancer metabolism include: HIF1, which upregulates transcription of MCT1, LDHA, and PDK1; p53, which downregulates glycolysis by transcriptional induction of Mir-34A and TIGAR, upregulates oxidative phosphorylation (OxPhos), and is typically silenced in cancer; and dimeric PKM2, which impairs pyruvate production and therefore OxPhos and also causes accumulation of glycolytic intermediates and increased biosynthetic carbon flux through the pentose phosphate pathway (PPP). Finally, several therapeutics and their effects are shown: 2-deoxyglucose (2-DG) and 3-bromopyruvate directly inhibit glycolytic enzymes thereby decreasing aerobic glycolysis. DCA inhibits PDK thereby activating PDH and increasing citric acid cycle flux and oxidative phosphorylation. HK hexokinase, PPP pentose phosphate pathway, DCA dichloroacetate, 2-DG 2-deoxyglucose, TIGAR tp53 induced glycolysis and apoptosis regulator
